A biochemical reaction

Equation:
Methylarsonate + 2 Glutathione <=> Methanearsonous acid + Glutathione disulfide + H2O

Compounds:
- H2O (C00001, H2O)
- Glutathione (C00051, C10H17N3O6S)
- Glutathione disulfide (C00127, C20H32N6O12S2)
- Methylarsonate (C07294, CH5AsO3)
- Methanearsonous acid (C07295, CH5AsO2)

Substrate-product pairs:
- Glutathione / Glutathione disulfide (RC00011)
- Methylarsonate / Methanearsonous acid (RC01463)

Name of this reaction: gluthathione:methylarsonate oxidoreductase
KEGG reaction R05748

Enzymes:
- 1.97.1.8 Transferred to (EC 1.20.4.2)

Cross-references:
- RHEA: 15972
